SWAP70 (SWAP switching B-cell complex 70kDa subunit)
Signalling relations curated in SPIKE. Organism: Homo sapiens.

Upstream: MYC inhibits (-) SWAP70 by transcription regulation. MYC putative target genes [Zeller 2006, PMID 17093053]
Interacts with: CELSR3 (Y2H) [PMID 12421765]